MNXR206533: reaction in the MetaNetX namespace

Reaction: 5-(S-L-cysteinyl)-dopaquinone (MNXM1560305) + L-dopa (MNXM279) = L-dopaquinone (MNXM729106) + 5-S-Cysteinyldopa (MNXM744478)
Mass and charge balanced.
Compounds:
- 5-(S-L-cysteinyl)-dopaquinone (MNXM1560305; vmhM:CE1262), C12H14N2O6S, charge 0, SMILES N[C@H](CC1=CC(=O)C(=O)C(SC[C@H](N)C(=O)O)=C1)C(=O)O
- L-dopa (MNXM279; chebi:57504), C9H11NO4, charge 0, SMILES [NH3+][C@@H](CC1=CC=C(O)C(O)=C1)C(=O)[O-]
- L-dopaquinone (MNXM729106; chebi:57924), C9H9NO4, charge 0, SMILES [NH3+][C@@H](CC1=CC(=O)C(=O)C=C1)C(=O)[O-]
- 5-S-Cysteinyldopa (MNXM744478; biggM:CE1261), C12H16N2O6S, charge 0, SMILES [NH3+][C@H](CC1=CC(SC[C@H]([NH3+])C(=O)[O-])=C(O)C(O)=C1)C(=O)[O-]

The same reaction in each source database:
- VMH RE1917C: L-dopaquinone + 5-S-cysteinyldopa => L-dopa + 5-(S-L-cysteinyl)-dopaquinone
